# KICSTOR complex protein C12orf66
KEGG ortholog K23297
Symbol: C12ORF66

## Diseases
* Autosomal recessive intellectual developmental disorder (H00768)

## Functional classification
* KEGG Orthology (KO) > Brite Hierarchies > Protein families: genetic information processing > Membrane trafficking
* Membrane trafficking > Autophagy > Other autophagy associated proteins > KICSTOR complex

## Genes in model organisms
* Homo sapiens (human): KICS2
* Mus musculus (house mouse): Kics2
* Rattus norvegicus (rat): Kics2
* Danio rerio (zebrafish): kics2

## References
* Wolfson RL et al. KICSTOR recruits GATOR1 to the lysosome and is necessary for nutrients to regulate mTORC1. Nature 543:438-442 (2017) PMID:28199306
